znfl1h (ZFIN:ZDB-GENE-110131-3)
GO-CAM causal activity model. Organism: Danio rerio.

Annotated activities:
- ZDB-GENE-110131-3 acts causally upstream of or within hindbrain development [PMID 30472261]